MET activates PI3K/AKT signaling

Organism: Homo sapiens
Source: Reactome R-HSA-8851907

MET binds and phosphorylates the adapter protein GAB1, thus creating a docking site for the regulatory subunit PIK3R1 of the PI3K complex. Recruitment of PI3K to MET-bound phosphorylated GAB1 results in PI3K activation, production of PIP3, and stimulation of downstream AKT signaling (Rodrigues et al. 2000, Schaeper et al. 2000).
References, PMID: 10648629, 10871282

Part of: Signaling by MET

Steps in order:

Reaction 1: Activated MET binds GAB1
Reaction: GAB1 [cytosol] + HGF:p-4Y-MET dimer [plasma membrane] → HGF:p-4Y-MET dimer:GAB1 [plasma membrane]
The adapter protein GAB1 can directly bind to phosphorylated MET receptor via its MET binding domain (MBD) (Schaeper et al. 2000, Lock et al. 2003).
Where:
  HGF:p-4Y-MET dimer = complex of 2 HGF dimer:p-4Y-MET
  HGF dimer:p-4Y-MET = complex of p-4Y-MET {O4'-phospho-L-tyrosine at 1234, O4'-phospho-L-tyrosine at 1235, O4'-phospho-L-tyrosine at 1349, O4'-phospho-L-tyrosine at 1356}, HGF dimer
  HGF dimer = complex of HGF(495-728), HGF(32-494)
  HGF:p-4Y-MET dimer:GAB1 = complex of GAB1, HGF:p-4Y-MET dimer
References, PMID: 12766170, 10871282
Follows, from another pathway: MET dimers autophosphorylate (in MET Receptor Activation)
Followed by: step 3

Reaction 2: Activated MET binds GAB1 and GRB2
Reaction: GAB1 [cytosol] + GRB2-1 [cytosol] + HGF:p-4Y-MET dimer [plasma membrane] → HGF:p-4Y-MET dimer:GRB2-1:GAB1 [plasma membrane]
While GAB1 can bind activated MET receptor directly, the presence of GRB2 results in a more stable association between GAB1 and MET (Weidner et al. 1996, Schaeper et al. 2000, Lock et al. 2003).
Where:
  HGF:p-4Y-MET dimer:GRB2-1:GAB1 = complex of GAB1, GRB2-1, HGF:p-4Y-MET dimer
References, PMID: 12766170, 8906793, 10871282
Follows, from another pathway: MET dimers autophosphorylate (in MET Receptor Activation)
Followed by: step 3

Reaction 3: MET phosphorylates GAB1
Reaction: HGF:p-4Y-MET dimer:GAB1,HGF:p-4Y-MET dimer:GRB2:GAB1 [plasma membrane] + ATP [cytosol] → HGF:p-4Y-MET:p-5Y-GAB1, HGF:p-4Y-MET:GRB2-1:p-5Y-GAB1 [plasma membrane] + ADP [cytosol]
Enzyme or catalyst: HGF:p-4Y-MET dimer:GAB1,HGF:p-4Y-MET dimer:GRB2:GAB1 [plasma membrane], protein tyrosine kinase activity (active unit: HGF:p-4Y-MET dimer) (EC 2.7.10.2)
Activated MET phosphorylates GAB1 on at least five tyrosine residues: Y447, Y472, Y589, Y627 and Y659 (Schaeper et al. 2000, Chan et al. 2010).
Where:
  HGF:p-4Y-MET dimer:GAB1,HGF:p-4Y-MET dimer:GRB2:GAB1 = any of HGF:p-4Y-MET dimer:GAB1, HGF:p-4Y-MET dimer:GRB2-1:GAB1
  HGF:p-4Y-MET:p-5Y-GAB1, HGF:p-4Y-MET:GRB2-1:p-5Y-GAB1 = any of HGF:p-4Y-MET dimer:GRB2-1:p-5Y-GAB1, HGF:p-4Y-MET dimer:p-5Y-GAB1
  HGF:p-4Y-MET dimer:GRB2-1:p-5Y-GAB1 = complex of GRB2-1, HGF:p-4Y-MET dimer, p-5Y-GAB1
  p-5Y-GAB1: with O4'-phospho-L-tyrosine at 627, O4'-phospho-L-tyrosine at 659, O4'-phospho-L-tyrosine at 447, O4'-phospho-L-tyrosine at 472, O4'-phospho-L-tyrosine at 589
  HGF:p-4Y-MET dimer:p-5Y-GAB1 = complex of HGF:p-4Y-MET dimer, p-5Y-GAB1
References, PMID: 19881549, 10871282
Followed by: step 4
Leads on, in another pathway, to: GAB1 binds PTPN11 (in MET activates PTPN11); GAB1 recruits CRK,CRKL to MET (in MET activates RAP1 and RAC1)

Reaction 4: Phosphorylated GAB1 recruits PI3K to MET
Reaction: HGF:p-4Y-MET:p-5Y-GAB1, HGF:p-4Y-MET:GRB2-1:p-5Y-GAB1 [plasma membrane] + PIK3CA:PIK3R1 [cytosol] → HGF:p-4Y-MET:p-5Y-GAB1, HGF:p-4Y-MET:GRB2-1:p-5Y-GAB1:PI3K [plasma membrane]
Phosphorylated tyrosine residues Y447, Y472 and Y589 of GAB1 are docking sites for the regulatory subunit PIK3R1 of the phosphatidyl inositol-3 kinase (PI3K) complex (Rodrigues et al. 2000). GAB1, phosphorylated by MET, thus recruits PI3K to activated MET (Schaeper et al. 2000).
Where:
  PIK3CA:PIK3R1 = complex of PIK3CA, PIK3R1
  HGF:p-4Y-MET:p-5Y-GAB1, HGF:p-4Y-MET:GRB2-1:p-5Y-GAB1:PI3K = complex of HGF:p-4Y-MET:p-5Y-GAB1, HGF:p-4Y-MET:GRB2-1:p-5Y-GAB1, PIK3CA:PIK3R1
References, PMID: 10648629, 10871282
Followed by: step 5

Reaction 5: MET bound PI3K generates PIP3
Reaction: PIP2 [plasma membrane] + ATP [cytosol] → PIP3 [plasma membrane] + ADP [cytosol]
Enzyme or catalyst: HGF:p-4Y-MET:p-5Y-GAB1, HGF:p-4Y-MET:GRB2-1:p-5Y-GAB1:PI3K [plasma membrane], 1-phosphatidylinositol-4,5-bisphosphate 3-kinase activity (active unit: PIK3CA:PIK3R1) (EC 2.7.1.153)
Phosphatidylinositol-4,5-bisphosphate 3-kinase, PI3K, recruited to activated receptor tyrosine kinases such as EGFR (Rodrigues et al. 2000) and MET (Schaeper et al. 2000) via GAB1, catalyzes phosphatidylinositol-3,4,5-triphosphate (PIP3) synthesis, triggering downstream signaling by AKT family kinases.
Where:
  PIP2 = 1-phosphatidyl-1D-myo-inositol 4,5-bisphosphate(5-)
  PIP3 = 1-phosphatidyl-1D-myo-inositol 3,4,5-trisphosphate(7-)
References, PMID: 10648629, 10871282

Participating genes (6): GAB1, GRB2, HGF, MET, PIK3CA, PIK3R1